Gusb, Tlr4 mouse PMID:20018674
GO-CAM causal activity model. Organism: Mus musculus.
Gene products: Gusb, Tlr4

Activities:
1. activity of Gusb [PMID 20018674]
   is causally upstream of or within step 2 (bone morphogenesis) [PMID 20018674]

2. bone morphogenesis
   occurs in: face [PMID 20018674]

3. activity of Gusb [PMID 20018674]
   is causally upstream of or within step 4 (bone morphogenesis) [PMID 20018674]

4. bone morphogenesis
   occurs in: femur [PMID 20018674]

5. activity of Tlr4 [PMID 20018674]
   is causally upstream of or within step 6 (bone morphogenesis) [PMID 20018674]

6. bone morphogenesis
   occurs in: face [PMID 20018674]

7. activity of Tlr4 [PMID 20018674]
   is causally upstream of or within step 8 (bone morphogenesis) [PMID 20018674]

8. bone morphogenesis
   occurs in: femur [PMID 20018674]

9. activity of Gusb [PMID 20018674]
   is causally upstream of or within growth plate cartilage morphogenesis [PMID 20018674]

10. activity of Tlr4 [PMID 20018674]
   is causally upstream of or within growth plate cartilage morphogenesis [PMID 20018674]

11. activity of Gusb [PMID 20018674]
   is causally upstream of or within tumor necrosis factor production [PMID 20018674]

12. activity of Gusb [PMID 20018674]
   is causally upstream of or within gene expression [PMID 20018674]

13. activity of Tlr4 [PMID 20018674]
   is causally upstream of or within tumor necrosis factor production [PMID 20018674]

14. activity of Tlr4 [PMID 20018674]
   is causally upstream of or within gene expression [PMID 20018674]

15. activity of Gusb [PMID 20018674]
   is causally upstream of or within tumor necrosis factor-mediated signaling pathway [PMID 20018674]

16. activity of Gusb [PMID 20018674]
   is causally upstream of or within canonical NF-kappaB signal transduction [PMID 20018674]

17. activity of Gusb [PMID 20018674]
   is causally upstream of or within toll-like receptor 4 signaling pathway [PMID 20018674]